Operon: torR
Organism: Escherichia coli K-12 MG1655
Source: RegulonDB 14.5
Location: 1057262-1057954, reverse strand
Promoter sequences: the transcription start is the capital letter

Genes in order:
1. torR (b0995): DNA-binding transcriptional dual regulator TorR

Transcription units:
- torR, from promoter torRp (sigma70), start -30 from torR, sequence aatgagcaaatatgaacagcggcactggtcaggatgaacggcttacggcagaatatgaacAgatatgaacagaatgagtaa; repressed by TorR. Weak evidence, PMID 10648521.
